YNCL0008W (SGD:S000006541)
GO-CAM causal activity model. Organism: Saccharomyces cerevisiae S288C.

Annotated activities:
- YNCL0008W acts in translational elongation [PMID 9023104]
- YNCL0008W has triplet codon-amino acid adaptor activity [PMID 9023104]
Other statements:
- YNCL0008W (located in cytosol) [PMID 9023104]